Protein: GIT2 (GIT ArfGAP 2)
Species: Homo sapiens
Database: PhosphoSitePlus regulatory sites
Protein type: GAP; GAP, ARF; Motility/polarity/chemotaxis
UniProt: Q14161

Modified sites with a known effect (2):
- T195 phosphorylation: VYGADPGtQDSSGKT | domain Ank_2 | function: molecular association, regulation; intracellular localization | process: DNA repair, induced | protein binding: MDC1 (induced); H2AX (induced); NBS1 (induced); PARP1 (induced) | note: nuclear foci formation | PMID 25605334
- S384 phosphorylation: NNQHSVEsQDNDQPD | function: molecular association, regulation; intracellular localization | process: DNA repair, induced | protein binding: MDC1 (induced); H2AX (induced); NBS1 (induced); PARP1 (induced) | note: nuclear foci formation | PMID 25605334
